Candidate Homo sapiens genes, from OCR of the figure and alias matching: GPR162, SLC6A3, SLC6A4, ELK3, EPHB1, SLC6A2, TAAR1, HTR2A, HTR2B, GRIN1, GRIN2A, GRIN2B, GRIN2C, GRIN2D, GRIN3A, GRIN3B, EEF2, BDNF, BDNF-AS, NTRK2, EPHB2, MAPK1, MAPK3, MTOR, RPTOR, DLG4, SLC18A2, CREB1, CREB3, CREB5, CREB3L1, CREB3L2, CREB3L3, CREB3L4, CREM, ATF1, ATF2

Caption: MDMA acts as an inhibitor of NET, DAT, SERT and of VMAT2, resulting in increased levels of the three monoamines DA, NE, and 5HT. The latter consequently increases the blood levels of prolactin, DHEA, oxytocin, and cortisol. MDMA also binds D1-D2 receptors and acts as an agonist of H1, 5HT2A, and B receptors. Its effects are also explained by the interaction with TAAR1, alpha2, and Sigma1. S- and R-ketamines increase glutamate release into the synaptic cleft, activating AMPAR and contributing to further synaptogenesis and dendritogenesis. S-ketamine binds NMDARs expressed in GABAergic interneurons, leading to a depolarization of cortical excitatory neurons. This depolarization causes glutamate and BDNF release, which bind to TrkB receptors. TrkB activates the mTORC1 signaling pathway, leading to the upregulation of synaptogenesis and dendritogenesis. S-ketamine binds to extrasynaptic NMDARs, disinhibiting mTORC1 signaling by deactivating eEFK2. Binding to mu-opioid receptors may facilitate antidepressant effects. R-ketamine affects microglial signaling and, by increasing BDNF release through TrkB, activates the ERK signaling pathway, resulting in synaptogenesis and dendritogenesis
Paper: Novel Pharmacological Targets of Post-Traumatic Stress Disorders. Donatella Marazziti, et al. Life (Basel). 2023 Aug;13(8). PMC10455314, F2
Pathway figure: MDMA acts as an inhibitor of NET, DAT, SERT and of VMAT2, resulting in increased levels of the three monoamines DA, NE, and 5HT
